Nicotine (part 3 of 4)
Mus musculus, Comparative Toxicogenomics Database, MeSH D009538

- [Nicotine co-treated with 1-Methyl-4-phenyl-1,2,3,6-tetrahydropyridine] results in decreased expression of PHB1 mRNA (PMID 20230807)
- Nicotine inhibits the reaction [1-Methyl-4-phenyl-1,2,3,6-tetrahydropyridine results in decreased expression of PHB1 mRNA] (PMID 20230807)
- [Nicotine co-treated with 1-Methyl-4-phenyl-1,2,3,6-tetrahydropyridine] results in decreased expression of PHTF1 mRNA (PMID 20230807)
- Nicotine inhibits the reaction [1-Methyl-4-phenyl-1,2,3,6-tetrahydropyridine results in decreased expression of PHTF1 mRNA] (PMID 20230807)
- [Nicotine co-treated with 1-Methyl-4-phenyl-1,2,3,6-tetrahydropyridine] results in increased expression of PIDD1 mRNA (PMID 20230807)
- Nicotine inhibits the reaction [1-Methyl-4-phenyl-1,2,3,6-tetrahydropyridine results in increased expression of PIDD1 mRNA] (PMID 20230807)
- [Nicotine co-treated with 1-Methyl-4-phenyl-1,2,3,6-tetrahydropyridine] results in increased expression of PIGC mRNA (PMID 20230807)
- Nicotine inhibits the reaction [1-Methyl-4-phenyl-1,2,3,6-tetrahydropyridine results in increased expression of PIGC mRNA] (PMID 20230807)
- [Nicotine co-treated with 1-Methyl-4-phenyl-1,2,3,6-tetrahydropyridine] results in decreased expression of PIN1 mRNA (PMID 20230807)
- Nicotine inhibits the reaction [1-Methyl-4-phenyl-1,2,3,6-tetrahydropyridine results in increased expression of PIN1 mRNA] (PMID 20230807)
- [Nicotine co-treated with 1-Methyl-4-phenyl-1,2,3,6-tetrahydropyridine] results in increased expression of PIP5K1C mRNA (PMID 20230807)
- Nicotine inhibits the reaction [1-Methyl-4-phenyl-1,2,3,6-tetrahydropyridine results in increased expression of PIP5K1C mRNA] (PMID 20230807)
- [Nicotine co-treated with 1-Methyl-4-phenyl-1,2,3,6-tetrahydropyridine] results in increased expression of PLAA mRNA (PMID 20230807)
- Nicotine inhibits the reaction [1-Methyl-4-phenyl-1,2,3,6-tetrahydropyridine results in increased expression of PLAA mRNA] (PMID 20230807)
- PNOC protein alternative form affects the susceptibility to Nicotine (PMID 19371589)
- [Nicotine co-treated with 1-Methyl-4-phenyl-1,2,3,6-tetrahydropyridine] results in increased expression of PNPLA8 mRNA (PMID 20230807)
- Nicotine inhibits the reaction [1-Methyl-4-phenyl-1,2,3,6-tetrahydropyridine results in increased expression of PNPLA8 mRNA] (PMID 20230807)
- POMC protein affects the reaction [Nicotine results in increased abundance of Dopamine] (PMID 15689546)
- POMC protein affects the susceptibility to Nicotine (PMID 19376143)
- Tubocurarine inhibits the reaction [Nicotine results in increased expression of POU5F1 mRNA] (PMID 15749260)
- [Nicotine co-treated with 1-Methyl-4-phenyl-1,2,3,6-tetrahydropyridine] results in decreased expression of PPM1B mRNA (PMID 20230807)
- Nicotine inhibits the reaction [1-Methyl-4-phenyl-1,2,3,6-tetrahydropyridine results in decreased expression of PPM1B mRNA] (PMID 20230807)
- [Nicotine co-treated with 1-Methyl-4-phenyl-1,2,3,6-tetrahydropyridine] results in increased expression of PPP2R3C mRNA (PMID 20230807)
- Nicotine inhibits the reaction [1-Methyl-4-phenyl-1,2,3,6-tetrahydropyridine results in increased expression of PPP2R3C mRNA] (PMID 20230807)
- [Nicotine co-treated with 1-Methyl-4-phenyl-1,2,3,6-tetrahydropyridine] results in decreased expression of PRDX3 mRNA (PMID 20230807)
- Nicotine inhibits the reaction [1-Methyl-4-phenyl-1,2,3,6-tetrahydropyridine results in increased expression of PRDX3 mRNA] (PMID 20230807)
- [Nicotine co-treated with 1-Methyl-4-phenyl-1,2,3,6-tetrahydropyridine] results in decreased expression of PRKAB1 mRNA (PMID 20230807)
- Nicotine inhibits the reaction [1-Methyl-4-phenyl-1,2,3,6-tetrahydropyridine results in decreased expression of PRKAB1 mRNA] (PMID 20230807)
- [Nicotine co-treated with 1-Methyl-4-phenyl-1,2,3,6-tetrahydropyridine] results in decreased expression of PSMC2 mRNA (PMID 20230807)
- Nicotine inhibits the reaction [1-Methyl-4-phenyl-1,2,3,6-tetrahydropyridine results in decreased expression of PSMC2 mRNA] (PMID 20230807)
- [Nicotine co-treated with 1-Methyl-4-phenyl-1,2,3,6-tetrahydropyridine] results in decreased expression of PSMC5 mRNA (PMID 20230807)
- Nicotine inhibits the reaction [1-Methyl-4-phenyl-1,2,3,6-tetrahydropyridine results in decreased expression of PSMC5 mRNA] (PMID 20230807)
- [Nicotine co-treated with 1-Methyl-4-phenyl-1,2,3,6-tetrahydropyridine] results in decreased expression of PSMG2 mRNA (PMID 20230807)
- Nicotine inhibits the reaction [1-Methyl-4-phenyl-1,2,3,6-tetrahydropyridine results in increased expression of PSMG2 mRNA] (PMID 20230807)
- [Nicotine co-treated with 1-Methyl-4-phenyl-1,2,3,6-tetrahydropyridine] results in increased expression of PYCARD mRNA (PMID 20230807)
- Nicotine inhibits the reaction [1-Methyl-4-phenyl-1,2,3,6-tetrahydropyridine results in increased expression of PYCARD mRNA] (PMID 20230807)
- [Nicotine co-treated with 1-Methyl-4-phenyl-1,2,3,6-tetrahydropyridine] results in increased expression of RAB2 mRNA (PMID 20230807)
- Nicotine inhibits the reaction [1-Methyl-4-phenyl-1,2,3,6-tetrahydropyridine results in increased expression of RAB2 mRNA] (PMID 20230807)
- [Nicotine co-treated with 1-Methyl-4-phenyl-1,2,3,6-tetrahydropyridine] results in decreased expression of RAB7 mRNA (PMID 20230807)
- Nicotine inhibits the reaction [1-Methyl-4-phenyl-1,2,3,6-tetrahydropyridine results in decreased expression of RAB7 mRNA] (PMID 20230807)
- [Nicotine co-treated with 1-Methyl-4-phenyl-1,2,3,6-tetrahydropyridine] results in decreased expression of RAD1 mRNA (PMID 20230807)
- Nicotine inhibits the reaction [1-Methyl-4-phenyl-1,2,3,6-tetrahydropyridine results in increased expression of RAD1 mRNA] (PMID 20230807)
- [Nicotine co-treated with 1-Methyl-4-phenyl-1,2,3,6-tetrahydropyridine] results in decreased expression of RAD50 mRNA (PMID 20230807)
- Nicotine inhibits the reaction [1-Methyl-4-phenyl-1,2,3,6-tetrahydropyridine results in increased expression of RAD50 mRNA] (PMID 20230807)
- [Nicotine co-treated with 1-Methyl-4-phenyl-1,2,3,6-tetrahydropyridine] results in increased expression of RASA3 mRNA (PMID 20230807)
- Nicotine inhibits the reaction [1-Methyl-4-phenyl-1,2,3,6-tetrahydropyridine results in increased expression of RASA3 mRNA] (PMID 20230807)
- [Nicotine co-treated with 1-Methyl-4-phenyl-1,2,3,6-tetrahydropyridine] results in decreased expression of RBBP4 mRNA (PMID 20230807)
- Nicotine promotes the reaction [1-Methyl-4-phenyl-1,2,3,6-tetrahydropyridine results in decreased expression of RBBP4 mRNA] (PMID 20230807)
- [Nicotine co-treated with 1-Methyl-4-phenyl-1,2,3,6-tetrahydropyridine] results in decreased expression of RBBP5 mRNA (PMID 20230807)
- Nicotine inhibits the reaction [1-Methyl-4-phenyl-1,2,3,6-tetrahydropyridine results in increased expression of RBBP5 mRNA] (PMID 20230807)
- 2-(4-nitrophenyl)-4-(4-fluorophenyl)-5-(4-pyridinyl)-1H-imidazole inhibits the reaction [Nicotine results in decreased expression of RELA protein] (PMID 17135361)
- Nicotine affects the localization of and results in increased activity of RELA protein (PMID 16254210)
- [Nicotine co-treated with 1-Methyl-4-phenyl-1,2,3,6-tetrahydropyridine] results in decreased expression of RGS2 mRNA (PMID 20230807)
- Nicotine inhibits the reaction [1-Methyl-4-phenyl-1,2,3,6-tetrahydropyridine results in decreased expression of RGS2 mRNA] (PMID 20230807)
- [Nicotine co-treated with 1-Methyl-4-phenyl-1,2,3,6-tetrahydropyridine] results in decreased expression of RPL26 mRNA (PMID 20230807)
- Nicotine inhibits the reaction [1-Methyl-4-phenyl-1,2,3,6-tetrahydropyridine results in decreased expression of RPL26 mRNA] (PMID 20230807)
- [Nicotine co-treated with 1-Methyl-4-phenyl-1,2,3,6-tetrahydropyridine] results in decreased expression of RPL5 mRNA (PMID 20230807)
- Nicotine inhibits the reaction [1-Methyl-4-phenyl-1,2,3,6-tetrahydropyridine results in increased expression of RPL5 mRNA] (PMID 20230807)
- Cholesterol inhibits the reaction [Nicotine results in increased phosphorylation of RPS6 protein] (PMID 31629012)
- Nicotine promotes the reaction [Dextran Sulfate results in decreased phosphorylation of RPS6KB1 protein] (PMID 31926917)
- [Nicotine co-treated with 1-Methyl-4-phenyl-1,2,3,6-tetrahydropyridine] results in increased expression of RSPO3 mRNA (PMID 20230807)
- Nicotine inhibits the reaction [1-Methyl-4-phenyl-1,2,3,6-tetrahydropyridine results in increased expression of RSPO3 mRNA] (PMID 20230807)
- [Nicotine co-treated with 1-Methyl-4-phenyl-1,2,3,6-tetrahydropyridine] results in decreased expression of SENP6 mRNA (PMID 20230807)
- Nicotine inhibits the reaction [1-Methyl-4-phenyl-1,2,3,6-tetrahydropyridine results in increased expression of SENP6 mRNA] (PMID 20230807)
- [Nicotine co-treated with 1-Methyl-4-phenyl-1,2,3,6-tetrahydropyridine] results in increased expression of SEPTIN7 mRNA (PMID 20230807)
- Nicotine inhibits the reaction [1-Methyl-4-phenyl-1,2,3,6-tetrahydropyridine results in increased expression of SEPTIN7 mRNA] (PMID 20230807)
- [Nicotine co-treated with 1-Methyl-4-phenyl-1,2,3,6-tetrahydropyridine] results in increased expression of SFPQ mRNA (PMID 20230807)
- Nicotine inhibits the reaction [1-Methyl-4-phenyl-1,2,3,6-tetrahydropyridine results in increased expression of SFPQ mRNA] (PMID 20230807)
- Tubocurarine inhibits the reaction [Nicotine results in increased expression of SFTPA1 mRNA] (PMID 9458815)
- [Nicotine co-treated with Quartz] results in increased expression of SFTPC protein (PMID 36868510)
- Tubocurarine inhibits the reaction [Nicotine results in increased expression of SFTPC mRNA] (PMID 9458815)
- Resveratrol inhibits the reaction [Nicotine results in decreased expression of SIRT1 mRNA] (PMID 22687363)
- Nicotine inhibits the reaction [Paraquat results in decreased expression of SLC6A3 protein] (PMID 17227438)
- [Nicotine co-treated with 1-Methyl-4-phenyl-1,2,3,6-tetrahydropyridine] results in increased expression of SMAD1 mRNA (PMID 20230807)
- Nicotine inhibits the reaction [1-Methyl-4-phenyl-1,2,3,6-tetrahydropyridine results in increased expression of SMAD1 mRNA] (PMID 20230807)
- [Nicotine co-treated with 1-Methyl-4-phenyl-1,2,3,6-tetrahydropyridine] results in decreased expression of SMAD3 mRNA (PMID 20230807)
- Nicotine inhibits the reaction [1-Methyl-4-phenyl-1,2,3,6-tetrahydropyridine results in decreased expression of SMAD3 mRNA] (PMID 20230807)
- [Nicotine co-treated with 1-Methyl-4-phenyl-1,2,3,6-tetrahydropyridine] results in decreased expression of SMPD3 mRNA (PMID 20230807)
- Nicotine inhibits the reaction [1-Methyl-4-phenyl-1,2,3,6-tetrahydropyridine results in increased expression of SMPD3 mRNA] (PMID 20230807)
- [Nicotine co-treated with 1-Methyl-4-phenyl-1,2,3,6-tetrahydropyridine] results in decreased expression of SNCG mRNA (PMID 20230807)
- Nicotine inhibits the reaction [1-Methyl-4-phenyl-1,2,3,6-tetrahydropyridine results in increased expression of SNCG mRNA] (PMID 20230807)
- Resveratrol inhibits the reaction [Nicotine results in decreased expression of SOD2 protein] (PMID 22687363)
- Nicotine promotes the reaction [Dextran Sulfate results in decreased expression of SQSTM1 protein] (PMID 31926917)
- [Nicotine co-treated with 1-Methyl-4-phenyl-1,2,3,6-tetrahydropyridine] results in decreased expression of SRP9 mRNA (PMID 20230807)
- Nicotine inhibits the reaction [1-Methyl-4-phenyl-1,2,3,6-tetrahydropyridine results in decreased expression of SRP9 mRNA] (PMID 20230807)
- LMK-235 inhibits the reaction [Nicotine results in decreased expression of STAR mRNA] (PMID 31846720)
- LMK-235 inhibits the reaction [Nicotine results in decreased expression of STAR protein] (PMID 31846720)
- Vecuronium Bromide inhibits the reaction [Nicotine results in decreased expression of STAR mRNA] (PMID 31846720)
- Vecuronium Bromide inhibits the reaction [Nicotine results in decreased expression of STAR protein] (PMID 31846720)
- Nicotine inhibits the reaction [Quartz results in decreased phosphorylation of STAT3 protein] (PMID 36868510)
- STAT3 protein promotes the reaction [[Lipopolysaccharides co-treated with Nicotine] results in increased expression of ZFP36 mRNA] (PMID 24095726)
- STAT3 protein promotes the reaction [Nicotine inhibits the reaction [Lipopolysaccharides results in increased expression of TNF mRNA]] (PMID 24095726)
- STAT3 protein promotes the reaction [Nicotine results in increased expression of ZFP36 mRNA] (PMID 24095726)
- STAT3 protein results in increased susceptibility to Nicotine (PMID 24095726)
- staurosporine aglycone inhibits the reaction [[Nicotine co-treated with Quartz] results in increased phosphorylation of STAT3 protein] (PMID 36868510)
- ZFP36 protein promotes the reaction [Nicotine results in increased phosphorylation of STAT3 protein] (PMID 24095726)
- zinc protoporphyrin inhibits the reaction [Nicotine results in increased phosphorylation of STAT3 protein] (PMID 24095726)
- Cholesterol inhibits the reaction [Nicotine results in decreased phosphorylation of STAT5 protein] (PMID 31629012)
- [Nicotine co-treated with 1-Methyl-4-phenyl-1,2,3,6-tetrahydropyridine] results in decreased expression of STIP1 mRNA (PMID 20230807)
- Nicotine inhibits the reaction [1-Methyl-4-phenyl-1,2,3,6-tetrahydropyridine results in increased expression of STIP1 mRNA] (PMID 20230807)
- [Nicotine co-treated with 1-Methyl-4-phenyl-1,2,3,6-tetrahydropyridine] results in decreased expression of STX4A mRNA (PMID 20230807)
- Nicotine inhibits the reaction [1-Methyl-4-phenyl-1,2,3,6-tetrahydropyridine results in increased expression of STX4A mRNA] (PMID 20230807)
- [Nicotine co-treated with 1-Methyl-4-phenyl-1,2,3,6-tetrahydropyridine] results in decreased expression of SYNGR2 mRNA (PMID 20230807)
- Nicotine inhibits the reaction [1-Methyl-4-phenyl-1,2,3,6-tetrahydropyridine results in decreased expression of SYNGR2 mRNA] (PMID 20230807)
- [Nicotine co-treated with 1-Methyl-4-phenyl-1,2,3,6-tetrahydropyridine] results in increased expression of SYT4 mRNA (PMID 20230807)
- Nicotine inhibits the reaction [1-Methyl-4-phenyl-1,2,3,6-tetrahydropyridine results in increased expression of SYT4 mRNA] (PMID 20230807)
- [Nicotine co-treated with 1-Methyl-4-phenyl-1,2,3,6-tetrahydropyridine] results in increased expression of TFRC mRNA (PMID 20230807)
- Nicotine inhibits the reaction [1-Methyl-4-phenyl-1,2,3,6-tetrahydropyridine results in increased expression of TFRC mRNA] (PMID 20230807)
- Nicotine promotes the reaction [Carbon Tetrachloride results in increased expression of TGFB1 mRNA] (PMID 33640489)
- Nicotine promotes the reaction [Carbon Tetrachloride results in increased expression of TGFB1 protein] (PMID 33640489)
- Ketoconazole inhibits the reaction [Nicotine inhibits the reaction [1-Methyl-4-phenyl-1,2,3,6-tetrahydropyridine results in decreased expression of TH protein]] (PMID 19594327)
- [Nicotine co-treated with 1-Methyl-4-phenyl-1,2,3,6-tetrahydropyridine] results in decreased expression of TH mRNA (PMID 20230807)
- [Nicotine co-treated with Polylactic Acid-Polyglycolic Acid Copolymer] inhibits the reaction [1-Methyl-4-phenyl-1,2,3,6-tetrahydropyridine results in decreased expression of TH mRNA] (PMID 23933227)
- Nicotine inhibits the reaction [1-Methyl-4-phenyl-1,2,3,6-tetrahydropyridine results in decreased expression of TH mRNA] (PMID 20230807, 23933227)
- Nicotine inhibits the reaction [1-Methyl-4-phenyl-1,2,3,6-tetrahydropyridine results in decreased expression of TH protein] (PMID 19594327, 20230807, 28082123)
- [Nicotine co-treated with 1-Methyl-4-phenyl-1,2,3,6-tetrahydropyridine] results in increased expression of TIMP3 mRNA (PMID 20230807)
- Nicotine inhibits the reaction [1-Methyl-4-phenyl-1,2,3,6-tetrahydropyridine results in decreased expression of TIMP3 mRNA] (PMID 20230807)
- [Nicotine co-treated with 1-Methyl-4-phenyl-1,2,3,6-tetrahydropyridine] results in increased expression of TIRAP mRNA (PMID 20230807)
- Nicotine inhibits the reaction [1-Methyl-4-phenyl-1,2,3,6-tetrahydropyridine results in increased expression of TIRAP mRNA] (PMID 20230807)
- Acetylcysteine inhibits the reaction [Nicotine results in increased expression of TNF mRNA] (PMID 21237301)
- Acetylcysteine inhibits the reaction [Nicotine results in increased secretion of TNF protein] (PMID 21237301)
- Eugenol inhibits the reaction [Nicotine results in increased expression of TNF mRNA] (PMID 21237301)
- Eugenol inhibits the reaction [Nicotine results in increased secretion of TNF protein] (PMID 21237301)
- Nicotine inhibits the reaction [Dextran Sulfate results in increased expression of TNF protein] (PMID 31926917)
- Nicotine inhibits the reaction [Lipopolysaccharides results in increased expression of TNF mRNA] (PMID 24095726)
- Nicotine inhibits the reaction [Lipopolysaccharides results in increased expression of TNF protein] (PMID 24095726)
- ZFP36 protein promotes the reaction [Nicotine inhibits the reaction [Lipopolysaccharides results in increased expression of TNF mRNA]] (PMID 24095726)
- ZFP36 protein promotes the reaction [Nicotine inhibits the reaction [Lipopolysaccharides results in increased expression of TNF protein]] (PMID 24095726)
- zinc protoporphyrin inhibits the reaction [Nicotine inhibits the reaction [Lipopolysaccharides results in increased expression of TNF mRNA]] (PMID 24095726)
- [Nicotine co-treated with 1-Methyl-4-phenyl-1,2,3,6-tetrahydropyridine] results in decreased expression of TNK2 mRNA (PMID 20230807)
- Nicotine inhibits the reaction [1-Methyl-4-phenyl-1,2,3,6-tetrahydropyridine results in increased expression of TNK2 mRNA] (PMID 20230807)
- [Nicotine co-treated with 1-Methyl-4-phenyl-1,2,3,6-tetrahydropyridine] results in increased expression of TPH2 mRNA (PMID 20230807)
- Nicotine inhibits the reaction [1-Methyl-4-phenyl-1,2,3,6-tetrahydropyridine results in increased expression of TPH2 mRNA] (PMID 20230807)
- [Nicotine co-treated with 1-Methyl-4-phenyl-1,2,3,6-tetrahydropyridine] results in increased expression of TPP2 mRNA (PMID 20230807)
- Nicotine inhibits the reaction [1-Methyl-4-phenyl-1,2,3,6-tetrahydropyridine results in increased expression of TPP2 mRNA] (PMID 20230807)
- [Nicotine co-treated with Polylactic Acid-Polyglycolic Acid Copolymer] inhibits the reaction [1-Methyl-4-phenyl-1,2,3,6-tetrahydropyridine results in increased expression of TRP53 protein] (PMID 23933227)
- Nicotine inhibits the reaction [1-Methyl-4-phenyl-1,2,3,6-tetrahydropyridine results in increased expression of TRP53 protein] (PMID 23933227)
- royal jelly inhibits the reaction [Nicotine results in increased expression of TRP53 mRNA] (PMID 30896085)
- [1-Methyl-4-phenyl-1,2,3,6-tetrahydropyridine co-treated with Nicotine] results in increased expression of TRP53INP1 mRNA (PMID 20230807)
- [Nicotine co-treated with 1-Methyl-4-phenyl-1,2,3,6-tetrahydropyridine] results in decreased expression of TSC22D1 mRNA (PMID 20230807)
- Nicotine inhibits the reaction [1-Methyl-4-phenyl-1,2,3,6-tetrahydropyridine results in increased expression of TSC22D1 mRNA] (PMID 20230807)
- [Flumazenil binds to and results in decreased activity of TSPO protein] which results in decreased susceptibility to Nicotine (PMID 7862733)
- Nicotine promotes the reaction [Quartz results in increased expression of TWIST1 protein] (PMID 36868510)
- staurosporine aglycone inhibits the reaction [[Nicotine co-treated with Quartz] results in increased expression of TWIST1 protein] (PMID 36868510)
- Nicotine inhibits the reaction [1-Methyl-4-phenyl-1,2,3,6-tetrahydropyridine results in decreased expression of TXN1 protein] (PMID 28082123)
- [Nicotine co-treated with 1-Methyl-4-phenyl-1,2,3,6-tetrahydropyridine] results in increased expression of UBB mRNA (PMID 20230807)
- Nicotine inhibits the reaction [1-Methyl-4-phenyl-1,2,3,6-tetrahydropyridine results in increased expression of UBB mRNA] (PMID 20230807)
- [Nicotine co-treated with 1-Methyl-4-phenyl-1,2,3,6-tetrahydropyridine] results in increased expression of UBC mRNA (PMID 20230807)
- Nicotine inhibits the reaction [1-Methyl-4-phenyl-1,2,3,6-tetrahydropyridine results in decreased expression of UBC mRNA] (PMID 20230807)
- [Nicotine co-treated with 1-Methyl-4-phenyl-1,2,3,6-tetrahydropyridine] results in decreased expression of UBE2D2 mRNA (PMID 20230807)
- Nicotine inhibits the reaction [1-Methyl-4-phenyl-1,2,3,6-tetrahydropyridine results in decreased expression of UBE2D2 mRNA] (PMID 20230807)
- [Nicotine co-treated with 1-Methyl-4-phenyl-1,2,3,6-tetrahydropyridine] results in decreased expression of UCHL1 mRNA (PMID 20230807)
- Nicotine inhibits the reaction [1-Methyl-4-phenyl-1,2,3,6-tetrahydropyridine results in decreased expression of UCHL1 mRNA] (PMID 20230807)
- [Nicotine co-treated with 1-Methyl-4-phenyl-1,2,3,6-tetrahydropyridine] results in increased expression of UROS mRNA (PMID 20230807)
- Nicotine inhibits the reaction [1-Methyl-4-phenyl-1,2,3,6-tetrahydropyridine results in decreased expression of UROS mRNA] (PMID 20230807)
- Nicotine promotes the reaction [Quartz results in increased expression of VIM protein] (PMID 36868510)
- staurosporine aglycone inhibits the reaction [[Nicotine co-treated with Quartz] results in increased expression of VIM protein] (PMID 36868510)
- [Nicotine co-treated with 1-Methyl-4-phenyl-1,2,3,6-tetrahydropyridine] results in decreased expression of VPS28 mRNA (PMID 20230807)
- Nicotine inhibits the reaction [1-Methyl-4-phenyl-1,2,3,6-tetrahydropyridine results in decreased expression of VPS28 mRNA] (PMID 20230807)
- [Nicotine co-treated with 1-Methyl-4-phenyl-1,2,3,6-tetrahydropyridine] results in decreased expression of VPS41 mRNA (PMID 20230807)
- Nicotine inhibits the reaction [1-Methyl-4-phenyl-1,2,3,6-tetrahydropyridine results in increased expression of VPS41 mRNA] (PMID 20230807)
- [Nicotine co-treated with 1-Methyl-4-phenyl-1,2,3,6-tetrahydropyridine] results in decreased expression of WBP4 mRNA (PMID 20230807)
- Nicotine inhibits the reaction [1-Methyl-4-phenyl-1,2,3,6-tetrahydropyridine results in increased expression of WBP4 mRNA] (PMID 20230807)
- Carbon Tetrachloride promotes the reaction [Nicotine results in increased expression of WNT4 mRNA] (PMID 35411647)
- Carbon Tetrachloride promotes the reaction [Nicotine results in increased expression of WNT4 protein] (PMID 35411647)
- Nicotine promotes the reaction [Carbon Tetrachloride results in increased expression of WNT4 mRNA] (PMID 33640489, 35411647)
- Nicotine promotes the reaction [Carbon Tetrachloride results in increased expression of WNT4 protein] (PMID 33640489, 35411647)
- [Lipopolysaccharides co-treated with Nicotine] results in increased expression of ZFP36 mRNA (PMID 24095726)
- tin protoporphyrin IX inhibits the reaction [Nicotine results in increased expression of ZFP36 mRNA] (PMID 24095726)
- ZFP36 protein results in increased susceptibility to Nicotine (PMID 22093924, 24095726)
- zinc protoporphyrin inhibits the reaction [[Nicotine co-treated with Lipopolysaccharides] results in increased expression of ZFP36 mRNA] (PMID 24095726)
- zinc protoporphyrin inhibits the reaction [Nicotine results in increased expression of ZFP36 mRNA] (PMID 24095726)
- Tubocurarine inhibits the reaction [Nicotine results in increased expression of ZFP42 mRNA] (PMID 15749260)

Effects on cell and tissue processes:
- Nicotine results in decreased activation of protein kinase B activity, in Hippocampus (PMID 31945395)
- Nicotine analog affects adult locomotory behavior (PMID 11708903)
- Nicotine promotes the reaction [[Dextran Sulfate results in increased positive regulation of protein serine/threonine kinase activity] which results in increased AMP-activated protein kinase activity], in Colon, Intestinal Mucosa (PMID 31926917)
- Nicotine results in increased apoptotic DNA fragmentation, in Leydig Cells, Cell Line (PMID 15831280)
- Nicotine results in decreased apoptotic process, in 3T3 Cells (PMID 8370474)
- Nicotine results in decreased apoptotic process, in Fibroblasts, Cell Line, Tumor (PMID 8370474)
- Nicotine results in decreased apoptotic process, in Thymocytes, Cells, Cultured (PMID 8370474)
- Nicotine results in decreased apoptotic process, in Hippocampus (PMID 17135361)
- Nicotine results in decreased apoptotic process, in Cerebral Cortex (PMID 17135361)
- Nicotine results in increased apoptotic process, in Leydig Cells, Cell Line (PMID 15831280)
- Nicotine results in increased apoptotic process, in Embryo, Mammalian (PMID 16193507)
- Nicotine results in increased apoptotic process, in Testis, Germ Cells (PMID 30896085)
- royal jelly inhibits the reaction [Nicotine results in increased apoptotic process], in Testis, Germ Cells (PMID 30896085)
- Nicotine affects artery development, in Lung, Arteries (PMID 36720419)
- Nicotine deficiency results in increased behavioral defense response (PMID 27126842)
- Nicotine results in decreased behavioral response to pain (PMID 26052038)
- Nicotine affects biological process involved in interaction with host, in Gastrointestinal Tract (PMID 29035044)
- Nicotine results in increased biological process involved in symbiotic interaction, in Gastrointestinal Tract (PMID 29035044)
- [Nicotine results in increased biological process involved in symbiotic interaction] which results in increased positive regulation of cellular response to oxidative stress, in Gastrointestinal Tract (PMID 29035044)
- Nicotine results in increased calcium ion import, in Insulin-Secreting Cells, Cell Line, Tumor, Intracellular Space (PMID 32473187)
- Nifedipine inhibits the reaction [Nicotine results in increased calcium ion import], in Insulin-Secreting Cells, Cell Line, Tumor, Intracellular Space (PMID 32473187)
- Caffeine inhibits the reaction [Nicotine affects calcium-mediated signaling], in Vas Deferens (PMID 11566509)
- Hexamethonium inhibits the reaction [Nicotine affects calcium-mediated signaling], in Vas Deferens (PMID 11566509)
- Nicotine affects calcium-mediated signaling, in Vas Deferens (PMID 11566509)
- Ryanodine inhibits the reaction [Nicotine affects calcium-mediated signaling], in Vas Deferens (PMID 11566509)
- Nicotine affects cardiac muscle cell differentiation, in Embryonic Stem Cells, Cells, Cultured (PMID 31507073)
- [Nicotine affects cardiac muscle cell differentiation] which results in decreased heart contraction, in Embryonic Stem Cells, Cells, Cultured (PMID 31507073)
- Nicotine results in increased catecholamine secretion, in Adrenal Medulla, Cells, Cultured (PMID 32001221)
- Nicotine results in decreased cell cycle, in Hippocampus (PMID 17135361)
- Nicotine results in decreased cell cycle, in Cerebral Cortex (PMID 17135361)
- [Nicotine results in increased activity of CCND1 promoter] which results in increased cell cycle, in Lung, Epithelial Cells, Cell Line (PMID 15574422)
- Nicotine results in increased cell cycle, in Lung, Epithelial Cells, Cell Line (PMID 15574422)
- Nicotine results in increased cell cycle, in Skull, Osteoblasts, Cell Line (PMID 18835254)
- [Nicotine results in increased expression of CCND1 protein] which results in increased cell cycle, in Lung, Epithelial Cells, Cell Line (PMID 15574422)
- Nicotine results in decreased cell differentiation, in Skull, Osteoblasts, Cell Line (PMID 18835254)
- NFATC2 protein affects the reaction [Nicotine results in decreased cell population proliferation], in T-Lymphocytes (PMID 15231866)
- Nicotine affects cell population proliferation, in Embryonic Structures, Mesencephalon, Dopaminergic Neurons, Cells, Cultured (PMID 23933227)
- [Nicotine co-treated with Polylactic Acid-Polyglycolic Acid Copolymer] affects cell population proliferation, in Embryonic Structures, Mesencephalon, Dopaminergic Neurons, Cells, Cultured (PMID 23933227)
- [Nicotine co-treated with Polylactic Acid-Polyglycolic Acid Copolymer] inhibits the reaction [1-Methyl-4-phenyl-1,2,3,6-tetrahydropyridine results in decreased cell population proliferation], in Embryonic Structures, Mesencephalon, Dopaminergic Neurons, Cells, Cultured (PMID 23933227)
- Nicotine inhibits the reaction [1-Methyl-4-phenyl-1,2,3,6-tetrahydropyridine results in decreased cell population proliferation], in Embryonic Structures, Mesencephalon, Dopaminergic Neurons, Cells, Cultured (PMID 23933227)
- Nicotine results in decreased cell population proliferation, in T-Lymphocytes (PMID 15231866)
- Nicotine results in decreased cell population proliferation, in Insulin-Secreting Cells, Cell Line, Tumor (PMID 32473187)
- Nicotine results in increased cell population proliferation, in B-Lymphocytes, Hybridomas (PMID 14500745)
- Nicotine results in increased cell population proliferation, in Skull, Osteoblasts, Cell Line (PMID 18835254)
- [BMP7 protein co-treated with INS1 protein co-treated with Triiodothyronine co-treated with 1-Methyl-3-isobutylxanthine co-treated with Dexamethasone co-treated with Indomethacin co-treated with Nicotine] results in increased cellular metabolic process, in Mesenchymal Stem Cells, Cell Line (PMID 33091441)
- [Morphine results in increased susceptibility to Nicotine] which affects cellular response to nicotine, in Ileum, Myenteric Plexus, Neurons (PMID 27068812)
- [Morphine results in increased susceptibility to Nicotine] which affects cellular response to nicotine, in Colon, Neurons (PMID 27068812)
- Naloxone inhibits the reaction [[Morphine results in increased susceptibility to Nicotine] which affects cellular response to nicotine], in Ileum, Myenteric Plexus, Neurons (PMID 27068812)
- Acetylcysteine inhibits the reaction [Nicotine results in increased cellular senescence], in Insulin-Secreting Cells, Cell Line, Tumor (PMID 32473187)
- [Dietary Fats co-treated with Streptozocin co-treated with Nicotine] results in increased cellular senescence, in Pancreas, Islets of Langerhans (PMID 32473187)
